Molecular mechanisms that mediate neurodegeneration in SMA
Molecular Mechanisms of Neurodegeneration in Spinal Muscular Atrophy. Saif Ahmad, et al. J Exp Neurosci. 2016;10:39-49. PMC4807884, Figure 2

The molecular mechanisms that mediate neurodegeneration in SMA. SMA is characterized by degeneration of spinal motor neurons caused by low levels of SMN. SMN deficiency results in the activation of intracellular signaling pathways that mediate the degeneration of neurons in SMA. Rho/ROCK pathway is activated in mice with intermediate SMA and mediates neurodegeneration by disruption of cytoskeleton stability. Inhibition of Rho/ROCK pathway with inhibitors Y-27632 and Fasudil results in the improvement of NMJ pathology and SMA phenotype. The JNK signaling pathway is activated in the spinal cords of SMA patients and SMAΔ7 mice. Two JNK signaling modules, ASK1/MKK4/JNK3 and MEKK1/MKK7/JNK3, mediate in vivo phosphorylation of c-Jun that causes the degeneration and apoptosis of neurons. Genetic inhibition of the JNK pathway by Jnk3 knockout results in the neuroprotection and systemic amelioration of SMA in mice. Black boxes with question marks represent upstream targets, which mediate the effects of changes stemming from the low levels of SMN that remain to be identified. Solid up arrows (red box) show increase in phosphorylation and dotted down arrows (yellow box) show decrease in phosphorylation. Dotted line connectors represent possibilities that need to be confirmed with further studies.
